Sensor protein kdpD (kdpD, PA1636)

Organism: Pseudomonas aeruginosa PAO1
Location: Cell inner membrane; Multi-pass membrane protein
General function: Signal transduction mechanisms
Specific function: Member of the two-component regulatory system kdpD/kdpE involved in the regulation of the kdp operon. KdpD may function as a membrane-associated protein kinase that phosphorylates kdpE in response to environmental signals

Gene Ontology:
Component: cell part; membrane
Function: adenyl nucleotide binding; adenyl ribonucleotide binding; ATP binding; binding; catalytic activity; kinase activity; molecular transducer activity; nucleoside binding; protein histidine kinase activity; protein kinase activity; purine nucleoside binding; signal transducer activity; transferase activity; transferase activity, transferring phosphorus-containing groups; two-component sensor activity
Process: biological regulation; cellular metabolic process; metabolic process; peptidyl-histidine phosphorylation; phosphate metabolic process; phosphorus metabolic process; phosphorylation; protein amino acid phosphorylation; regulation of biological process; regulation of cellular process; response to stimulus; response to stress; signal transduction; signal transmission; signaling process; two-component signal transduction system (phosphorelay)